Reaction: diphosphate + fa3coa + AMP = fa3 + ATP + CoA
Not balanced or not checked.
Compounds:
- diphosphate (MNXM11; chebi:33019), HO7P2, charge -3, SMILES [H]OP(=O)([O-])OP(=O)([O-])[O-]
- fa3coa (MNXM5744; seedM:cpd11437)
- AMP (MNXM728294; chebi:456215), C10H12N5O7P, charge -2, SMILES NC1=NC=NC2=C1N=CN2[C@@H]1O[C@H](COP(=O)([O-])[O-])[C@@H](O)[C@H]1O
- fa3 (MNXM3272; seedM:cpd11436)
- ATP (MNXM3; chebi:30616), C10H12N5O13P3, charge -4, SMILES NC1=NC=NC2=C1N=CN2[C@@H]1O[C@H](COP(=O)([O-])OP(=O)([O-])OP(=O)([O-])[O-])[C@@H](O)[C@H]1O
- CoA (MNXM727276; chebi:57287), C21H32N7O16P3S, charge -4, SMILES CC(C)(COP(=O)([O-])OP(=O)([O-])OC[C@H]1O[C@@H](N2C=NC3=C2N=CN=C3N)[C@H](O)[C@@H]1OP(=O)([O-])[O-])[C@@H](O)C(=O)NCCC(=O)NCCS

The same reaction in each source database:
- ModelSEED: ATP + CoA + fa3 = PPi + AMP + fa3coa

Names: FACOAL150(ISO); fatty-acid--CoA ligase (Iso-C15:0); long-chain-fatty-acid--CoA ligase
EC numbers: 6.2.1.3 (long-chain-fatty-acid--CoA ligase)
Source identifiers: ModelSEED rxn05249
MetaNetX MNXR134817
